Curated chemical-gene interactions, Comparative Toxicogenomics Database
Organism: Rattus norvegicus

Interactions in context:
- the compound inhibits the reaction [Yohimbine results in increased expression of REN protein] (PMID 6323192)

Effects on cell and tissue processes:
- the compound results in decreased regulation of organ growth, in Heart Ventricles (PMID 131695)
- the compound results in decreased thyroid hormone transport, in Hepatocytes, Cell Line, Tumor (PMID 28119167)
- the compound inhibits the reaction [Bradykinin results in increased vasoconstriction], in Arteries (PMID 2147865)
- the compound inhibits the reaction [Oxygen deficiency results in increased vasoconstriction], in Lung, Blood Vessels (PMID 7291593)
- the compound inhibits the reaction [Calcium Chloride results in increased vasodilation], in Lung, Blood Vessels (PMID 6387720)

Compound: Meclofenamic Acid (MeSH D008469)
